16,16-Dimethylprostaglandin E2
Canis lupus familiaris, Comparative Toxicogenomics Database, MeSH D015064

Effects on cell and tissue processes:
- 16,16-Dimethylprostaglandin E2 inhibits the reaction [Ethanol results in increased histamine secretion mediated by immunoglobulin], in Stomach (PMID 93761)
